# Bis(4'-chlorophenyl)methane
KEGG compound C06641
Also called: DDM

Properties:
* Formula: C13H10Cl2
* Exact mass: 236.0160
* Mol weight: 237.12

Reactions:
* Bis(4'-chlorophenyl)methane + CO2 <=> Bis(4'-chlorophenyl)acetate (R05376, EC 4.1.1.-)
* Bis(4'-chlorophenyl)methane <=> 4-Chlorophenylacetate (R05473)

Cross-references:
* CAS: 101-76-8
* PubChem: 8867
* NIKKAJI: J8.624J
